Reaction: Starch, structure 2 (1,6-{2[1,4-Glc], [1,4-Glc]}) (MNXM12953) [side 1] = Starch, structure 2 (1,6-{2[1,4-Glc], [1,4-Glc]}) (MNXM12953) [side 2]
Mass and charge balanced. Transport between compartments.
Compounds:
- Starch, structure 2 (1,6-{2[1,4-Glc], [1,4-Glc]}) (MNXM12953; biggM:strch2), C18H32O16, charge 0, SMILES OCC1OC(OC2C(CO)OC(OCC3OC(O)C(O)C(O)C3O)C(O)C2O)C(O)C(O)C1O

The same reaction in each source database:
- BiGG: Starch, structure 2 (1,6-{2[1,4-Glc], [1,4-Glc]}) [model boundary] = Starch, structure 2 (1,6-{2[1,4-Glc], [1,4-Glc]}) [extracellular]
- VMH: starch, structure 2 (1,6-{2[1,4-Glc], [1,4-Glc]}) [extracellular] => starch, structure 2 (1,6-{2[1,4-Glc], [1,4-Glc]}) [periplasm]

Names: Starch, structure 2 (1,6-{2[1,4-Glc], [1,4-Glc]}) exchange

Source identifiers: BiGG EX_strch2_e, VMH STRCH2tex
MetaNetX MNXR143073
